PAGR1 (Homo sapiens): relations recorded in Comparative Toxicogenomics Database
Gene-to-gene relations here were derived automatically, often by joining two papers through a shared chemical. They need not mean that one gene acts on the other.

PAGR1 has its expression controlled by NOG [PMID 27188386].
PAGR1 is affected by (-)-epigallocatechin 3-gallate [PMID 22079256]; Copper [PMID 20971185]; FR900359 [PMID 37730182]; N(alpha)-methyl-L-tryptophan [PMID 31054353]; Resveratrol [PMID 23557933]; acrylamide [PMID 32763439]; all-trans-retinoic acid [PMID 17185360, 17428788, 17761849, 17851529, 21934132, 24174538 and 1 more]; benzo[a]pyrene [PMID 27901495]; benzo[a]pyrene diol epoxide I [PMID 19150397]; bis(2-chloroethyl) sulfide [PMID 25102026]; bisphenol A [PMID 29275510, 30816183, 32528016]; butan-1-ol [PMID 29432896]; carbamazepine [PMID 25979313]; cobalt dichloride [PMID 19320972]; copper(II) sulfate [PMID 19549813]; coumarin [PMID 35688186]; coumestrol [PMID 19167446]; cyclosporin A [PMID 25562108]; dorsomorphin [PMID 27188386]; ethanol [PMID 29432896]; ethyl methanesulfonate [PMID 23649840]; formaldehyde [PMID 23649840]; glycidyl methacrylate [PMID 36641056]; kojic acid [PMID 16595896]; lead(0) [PMID 19921347].
PAGR1 is affected by methyl methanesulfonate [PMID 23649840]; methylmercury chloride [PMID 28001369]; ozone [PMID 35430440]; potassium chromate [PMID 22079256]; sunitinib [PMID 31533062]; trichostatin A [PMID 28542535]; urethane [PMID 28818685]; valproic acid [PMID 23179753, 26272509, 27188386]; vorinostat [PMID 22083351].